MNXR206159: reaction in the MetaNetX namespace

Reaction: 7-Aminonitrazepam (MNXM118526) + 3 NADP(+) (MNXM5) + 2 H2O (WATER) = 3 H(+) (MNXM1) + nitrazepam (MNXM64698) + 3 NADPH (MNXM738702)
Mass and charge balanced.
Compounds:
- 7-Aminonitrazepam (MNXM118526; chebi:166534), C15H13N3O, charge 0, SMILES NC1=CC2=C(C=C1)NC(=O)CN=C2C1=CC=CC=C1
- NADP(+) (MNXM5; chebi:58349), C21H25N7O17P3, charge -3, SMILES NC(=O)C1=CC=C[N+]([C@@H]2O[C@H](COP(=O)([O-])OP(=O)([O-])OC[C@H]3O[C@@H](N4C=NC5=C4N=CN=C5N)[C@H](OP(=O)([O-])[O-])[C@@H]3O)[C@@H](O)[C@H]2O)=C1
- H2O (WATER; mnx:WATER), H2O, charge 0, SMILES [H]O[H]
- H(+) (MNXM1; mnx:PROTON), H, charge 1, SMILES [H+]
- nitrazepam (MNXM64698; chebi:7581), C15H11N3O3, charge 0, SMILES O=C1CN=C(C2=CC=CC=C2)C2=C(C=CC([N+](=O)[O-])=C2)N1
- NADPH (MNXM738702; chebi:57783), C21H26N7O17P3, charge -4, SMILES NC(=O)C1=CN([C@@H]2O[C@H](COP(=O)([O-])OP(=O)([O-])OC[C@H]3O[C@@H](N4C=NC5=C4N=CN=C5N)[C@H](OP(=O)([O-])[O-])[C@@H]3O)[C@@H](O)[C@H]2O)C=CC1

The same reaction in each source database:
- VMH NZP_NR: 3 Nicotinamide adenine dinucleotide phosphate - reduced + 3 h + Nitrazepam, Benzalin, Neozepam => 2 Water + 3 Nicotinamide adenine dinucleotide phosphate + 7-Amino Nitrozepam
